Equation: N(6)-(D-erythrulosyl)-L-lysyl-[protein] + ATP = N(6)-(3-O-phospho-D-erythrulosyl)-L-lysyl-[protein] + ADP + H(+)
Left side:
- N(6)-(D-erythrulosyl)-L-lysyl-[protein]: GENERIC:15794; reactive part N(6)-(D-erythrulosyl)-L-lysine residue (CHEBI:144587)
- ATP [ATP(4−)]: CHEBI:30616; formula C10H12N5O13P3, charge -4; SMILES Nc1ncnc2c1ncn2[C@@H]1O[C@H](COP(=O)([O-])OP(=O)([O-])OP(=O)([O-])[O-])[C@@H](O)[C@H]1O
Right side:
- N(6)-(3-O-phospho-D-erythrulosyl)-L-lysyl-[protein]: GENERIC:15799; reactive part N(6)-(3-O-phospho-D-erythrulosyl)-L-lysine residue (CHEBI:144624)
- ADP [ADP(3−)]: CHEBI:456216; formula C10H12N5O10P2, charge -3; SMILES Nc1ncnc2c1ncn2[C@@H]1O[C@H](COP(=O)([O-])OP(=O)([O-])[O-])[C@@H](O)[C@H]1O
- H(+) [hydron]: CHEBI:15378; formula H, charge 1; SMILES [H+]
Reaction SMILES (left to right): *N[C@@H](CCCC[NH2+]CC(=O)[C@H](O)CO)C(*)=O.NC1=NC=NC2=C1N=CN2[C@@H]1O[C@H](COP(=O)([O-])OP(=O)([O-])OP(=O)([O-])[O-])[C@@H](O)[C@H]1O>>*N[C@@H](CCCC[NH2+]CC(=O)[C@@H](CO)OP(=O)([O-])[O-])C(*)=O.NC1=NC=NC2=C1N=CN2[C@@H]1O[C@H](COP(=O)([O-])OP(=O)([O-])[O-])[C@@H](O)[C@H]1O.[H+]
Status: approved, chemically balanced.

Enzymes curated in Swiss-Prot (7 proteins, 7 organisms):
- Arabidopsis thaliana (Mouse-ear cress): At3g61080 (Q9LEW8; physiological direction left-to-right; experimental; PMID:15705060)
- Enterococcus faecium (strain ATCC BAA-472 / TX0016 / DO): HMPREF0351_12196 (Q3XZZ9; physiological direction left-to-right; experimental; PMID:17681011)
- Lactiplantibacillus plantarum (strain ATCC BAA-793 / NCIMB 8826 / WCFS1) (Lactobacillus plantarum): lp_1983 (F9UPU7; physiological direction left-to-right; experimental; PMID:17681011)
- Staphylococcus aureus (strain NCTC 8325 / PS 47): SAOUHSC_02908 (Q2FV31; physiological direction left-to-right; experimental; PMID:17681011)
- Thermus thermophilus (strain ATCC 27634 / DSM 579 / HB8): TTHA1179 (Q5SJ35; physiological direction left-to-right; experimental; PMID:17681011)
- Oryza sativa subsp. indica (Rice): OsI_09747 (A2XBT1; physiological direction left-to-right; by similarity)
- Oryza sativa subsp. japonica (Rice): Os03g0117800 (Q10SM2; physiological direction left-to-right; by similarity)

Literature: PMID:17681011, PMID:15705060

Enzyme classification: EC 2.7.1.172, protein-ribulosamine 3-kinase
Rhea entry RHEA:61396.
